MNXR200663: reaction in the MetaNetX namespace

Reaction: an acyl-phosphate-[fatty acid-binding protein] + a polyunsaturated fatty acid = an acyl-[fatty acid-binding protein] + a polyunsaturated acyl phosphate
Not balanced or not checked.
Compounds:
- an acyl-phosphate-[fatty acid-binding protein] (MNXM1096751; metacycM:Acyl-PO4-FAKB)
- a polyunsaturated fatty acid (MNXM1136712; metacycM:Polyunsaturated-fatty-acids), CO2*, charge -1, SMILES [*]C(=O)[O-]
- an acyl-[fatty acid-binding protein] (MNXM1096804; metacycM:Fatty-Acid-FAKB)
- a polyunsaturated acyl phosphate (MNXM1563060; metacycM:Polyunsaturated-Acyl-Phosphates), CO5P*, charge -2, SMILES [*]C(=O)OP(=O)([O-])[O-]

The same reaction in each source database:
- MetaCyc RXN2PN2-7: an acyl-phosphate-[fatty acid-binding protein] + a polyunsaturated fatty acid => a polyunsaturated acyl phosphate + an acyl-[fatty acid-binding protein]
